Automatic matches of the figure's words to Homo sapiens gene names (unchecked): NOS1AP, PANX1, SRC, TRPV1

Caption: Flux-independent signaling by NMDARs in neurons. (A) Agonist and co-agonist binding leads to the dephosphorylation of GluN1 Y837 and GluN2A Y842, resulting in clathrin-dependent internalization via the adaptor protein AP-2. High concentrations (10 µM) of glycine alone increase the interaction with AP-2, thereby priming NMDARs for dynamin-dependent endocytosis upon agonist binding. (B) Agonist and co-agonist binding to GluN1-containing NMDARs can stimulate the p38 MAPK in a flux-independent manner to promote AMPAR endocytosis, resulting in Ca2+-independent LTD induction. (C) Flux-independent signaling by NMDARs regulates spine morphology. In the presence of weak Ca2+ entry, NMDARs promote dendritic spine shrinkage by triggering a signaling pathway that requires interaction between nNOS and NOS1P, involving p38 MAPK, MK2, and cofilin, which promotes actin depolymerization. This signaling pathway is supported by mTORC1, which is likely to drive new protein synthesis. In the presence of strong Ca2+ influx (highlighted in red), the Ca2+-dependent recruitment of CaMKII leads to dendritic spine growth via inducing actin polymerization. (D) Flux-independent signaling by postsynaptic NMDARs regulates glutamate release by stimulating Src kinase to activate pannexin 1 (PANX1) channels, which clear synaptic anandamide (AEA) and prevent AEA-induced activation of presynaptic TRPV1 channels. This causes a reduction in [Ca2+]i at the presynaptic terminal and therefore decreases Ca2+-dependent glutamate release. By contrast, upon agonist and co-agonist binding, presynaptic NMDARs promote glutamate release via the JNK2-dependent signaling pathway. In all the panels, the red circle indicates the agonist, whereas the blue circle indicates the co-agonist. ↑: increase
Paper: Two Signaling Modes Are Better than One: Flux-Independent Signaling by Ionotropic Glutamate Receptors Is Coming of Age. Valentina Brunetti, et al. Biomedicines. 2024 Apr;12(4). PMC11048239, F4
Pathway figure: Flux-independent signaling by NMDARs in neurons
